L 708714
Homo sapiens, Comparative Toxicogenomics Database, MeSH C096344

Interactions in context:
- Arachidonic Acid inhibits the reaction [L 708714 binds to ALOX5 protein] (PMID 7577949)
- Calcium promotes the reaction [L 708714 binds to ALOX5 protein] (PMID 7577949)
- Hydroxyurea inhibits the reaction [L 708714 binds to ALOX5 protein] (PMID 7577949)
- ICI D2138 inhibits the reaction [L 708714 binds to ALOX5 protein] (PMID 7577949)
- L 708714 binds to and results in decreased activity of ALOX5 protein (PMID 7577949)
- zileuton inhibits the reaction [L 708714 binds to ALOX5 protein] (PMID 7577949)
